# BRENS syndrome
KEGG disease H02547
Category: Congenital malformation

Biliary, renal, neurologic, and skeletal (BRENS) syndrome is a severe ciliopathy disorder that segregates in an autosomal recessive manner. BRENS syndrome is caused by homozygous mutations in TTC26 gene, that encodes a ciliary protein.

[Genes]
* TTC26 (intraflagellar transport 56)

[Classification]
* Human diseases in ICD-11 classification > 20 Developmental anomalies > Multiple developmental anomalies or syndromes > LD2F  Syndromes with multiple structural anomalies, without predominant body system involvement

[Cross-references]
* ICD-11: LD2F.Y
* OMIM: 619534

[References]
* Alfadhel M et al. Identification of the TTC26 Splice Variant in a Novel Complex Ciliopathy Syndrome with Biliary, Renal, Neurological, and Skeletal Manifestations. Mol Syndromol 12:133-140 (2021) doi:10.1159/000513829
* Ishikawa H et al. TTC26/DYF13 is an intraflagellar transport protein required for transport of motility-related proteins into flagella. Elife 3:e01566 (2014) doi:10.7554/eLife.01566
